TFDP1 (Homo sapiens): relations recorded in Comparative Toxicogenomics Database
Gene-to-gene relations here were derived automatically, often by joining two papers through a shared chemical. They need not mean that one gene acts on the other.

TFDP1 is affected by 2,3,7,8-tetrachlorodibenzodioxine [PMID 21570461, 22574217]; 2-methylcholine [PMID 21179406]; 2-naphthylamine [PMID 18247414]; 4,4'-sulfonyldiphenol [PMID 31601247]; 5-fluorouracil [PMID 16510598, 34151400]; Arsenic [PMID 19945496]; Arsenic Trioxide [PMID 17530438]; CGP 52608 [PMID 28238834]; Copper [PMID 20931265, 20971185]; Enterolactone [PMID 19167446]; FR900359 [PMID 37730182]; GW 3965 [PMID 31437187]; Glyphosate [PMID 31295307]; N(alpha)-methyl-L-tryptophan [PMID 31054353]; N-methyl-4-phenylpyridinium; Nicotine [PMID 18247414, 20061081]; Resveratrol [PMID 19167446]; U0126 [PMID 12710931]; acrolein [PMID 26719373]; aflatoxin B1 [PMID 22100608]; all-trans-retinoic acid [PMID 15498508, 33167477]; antimycin A [PMID 33512557]; atrazine [PMID 22378314]; azathioprine [PMID 22623647]; benzo[a]pyrene [PMID 18247414, 27901495, 30157460, 33411230].
TFDP1 is affected by benzo[a]pyrene diol epoxide I [PMID 19150397]; benzo[e]pyrene [PMID 30157460]; bis(2-chloroethyl) sulfide [PMID 25102026]; bisphenol A [PMID 30903817, 31601247]; bortezomib [PMID 20977926]; cadmium dichloride [PMID 12160620]; caffeine [PMID 11793227, 35688186]; cannabidiol [PMID 36519830]; carbamazepine [PMID 24752500]; chlorpromazine [PMID 15924885]; cobalt dichloride [PMID 19320972, 19376846]; cosmetic [PMID 33325755]; coumarin [PMID 35688186]; coumestrol [PMID 19167446]; crocidolite asbestos [PMID 29523930]; cyclosporin A [PMID 20106945, 21632981, 25562108]; cylindrospermopsin [PMID 23726867]; deguelin [PMID 33512557]; diclofenac [PMID 24752500]; disodium selenite [PMID 16705456]; fenpyroximate [PMID 33512557]; flame retardant [PMID 33325755]; geraniol [PMID 27683099]; hydralazine [PMID 17183730]; methapyrilene [PMID 30157460].
TFDP1 is affected by methyl methanesulfonate [PMID 23649840]; methylarsonous acid [PMID 20886546]; methylparaben [PMID 31745603]; naphthoquinone [PMID 23811387]; paracetamol [PMID 11793227, 21420995, 22230336]; perfluorooctanoic acid [PMID 33325755]; phytoestrogen [PMID 33325755]; plasticiser [PMID 33325755]; quercetin [PMID 23727915]; silver(1+) nitrate [PMID 22831968]; sodium arsenite [PMID 20886546, 28595984, 34032870]; tamibarotene [PMID 15498508]; tebufenpyrad [PMID 33512557]; temozolomide [PMID 31758290]; tert-butyl hydroperoxide [PMID 15336504]; thifluzamide [PMID 33512557]; thioacetamide [PMID 11793227]; thiosemicarbazone [PMID 20931265]; trichostatin A [PMID 28542535]; valproic acid [PMID 17183730, 29154799].
TFDP1 is in a complex with RORA.